# yvgL to yvgM operon

Organism: Bacillus subtilis 168
Source: SubtiWiki

Genes in order:
1. yvgL (BSU_33380): ABC transporter (binding protein)
2. yvgM (BSU_33390): ABC transporter (permease)
